Curated chemical-gene interactions, Comparative Toxicogenomics Database
Organism: Oncorhynchus mykiss

The compound results in increased expression of mRNA:
- CTSD, CYP1A3, DNAJC3, HSP90B1, P4HB, PASK, PDIA4, PDIA6, PPIB, VTG1, ZP2, ZP3 (PMID 16192472)

The compound results in decreased expression of mRNA:
- ANG, ANG2, APOB, DBI, FABP10A, MTNA, PGD, PLIN2 (PMID 16192472)

The compound binds to protein:
- ER (PMID 21163906)

Compound: indole-3-carbinol (MeSH C016517)
